MNXR193030: reaction in the MetaNetX namespace

Reaction: a 5'-alpha-deoxyadenosine-5-phosphate-[DNA] + a [DNA]-3'-hydroxyl = an alpha-deoxyadenosine in DNA + H2O
Mass and charge balanced.
Compounds:
- a 5'-alpha-deoxyadenosine-5-phosphate-[DNA] (MNXM1134906; metacycM:a-5-alpha-deoxyadenosine-5-phosphate-DNA), C15H19N5O14P3*2, charge -3, SMILES [*]OP(=O)([O-])O[C@H]1C[C@H]([*])O[C@@H]1COP(=O)([O-])O[C@H]1C[C@H](N2C=NC3=C(N)N=CN=C32)O[C@@H]1COP(=O)([O-])O
- a [DNA]-3'-hydroxyl (MNXM728568; metacycM:3-Hydroxy-Terminated-DNAs), C5H8O6P*2, charge -1, SMILES [*]OP(=O)([O-])OC[C@H]1O[C@@H]([*])C[C@@H]1O
- an alpha-deoxyadenosine in DNA (MNXM1134917; metacycM:an-alpha-deoxyadenosine-in-DNA), C20H25N5O19P4*4, charge -4, SMILES [*]OP(=O)([O-])OC[C@H]1O[C@@H]([*])C[C@@H]1OP(=O)([O-])OC[C@H]1O[C@@H](N2C=NC3=C(N)N=CN=C32)C[C@@H]1OP(=O)([O-])OC[C@H]1O[C@@H]([*])C[C@@H]1OP(=O)([O-])O[*]
- H2O (WATER; mnx:WATER), H2O, charge 0, SMILES [H]O[H]
EC numbers: 3.1.21

The same reaction in each source database:
- MetaCyc RXN-21308: an alpha-deoxyadenosine in DNA + H2O => a 5'-alpha-deoxyadenosine-5-phosphate-[DNA] + a [DNA]-3'-hydroxyl
